Ligand: PRT3645
Type: synthetic organic

Targets:
cyclin dependent kinase 4 [CDK4] (inhibitor, inhibition; pIC50 7.7; human)
cyclin dependent kinase 6 [CDK6] (inhibitor, inhibition; pIC50 7.7; human)